Synthesis of the PET Tracer 124I-Trametinib for MAPK/ERK Kinase Distribution and Resistance Monitoring
Synthesis of the PET Tracer 124I-Trametinib for MAPK/ERK Kinase Distribution and Resistance Monitoring. Edwin C. Pratt, et al. J Nucl Med. 2020 Dec;61(12):1845-1850. PMC9364901, F1

Receptor tyrosine kinase (RTK) pathway containing RAS and BRAF. MEK is found in receptor tyrosine kinase pathway downstream of both KRAS and BRAF. Trametinib is MEK1/2 inhibitor and Food and Drug Administration–approved for BRAFV600E mutant cancers. By inhibiting MEK activity, trametinib can reduce hyperproliferative signaling from KRAS or BRAF mutants, though on-target toxicity is observed even with wild-type KRAS and BRAF cells.
